Pathway: L-histidine biosynthesis
Organism: Ruthia magnifica subsp. Calyptogena magnifica

Class: Amino-acid biosynthesis

Sub-pathway: L-histidine from 5-phospho-alpha-D-ribose 1-diphosphate
Step 1 of 9: ATP phosphoribosyltransferase, gene hisG (Rmag_0601), UniProt A1AWP5, EC 2.4.2.17
  1-(5-phospho-beta-D-ribosyl)-ATP + diphosphate = 5-phospho-alpha-D-ribose 1-diphosphate + ATP [RHEA:18473]
  Location: Cytoplasm
  Function: Catalyzes the condensation of ATP and 5-phosphoribose 1-diphosphate to form N'-(5'-phosphoribosyl)-ATP (PR-ATP). Has a crucial role in the pathway because the rate of histidine biosynthesis seems to be controlled primarily by regulation of HisG enzymatic activity.
  Evidence for the pathway: by sequence model
Step 2 of 9: Phosphoribosyl-ATP pyrophosphatase, gene hisE (Rmag_0288), UniProt A1AVW2, EC 3.6.1.31
  1-(5-phospho-beta-D-ribosyl)-ATP + H2O = 1-(5-phospho-beta-D-ribosyl)-5'-AMP + diphosphate + H(+) [RHEA:22828]
  Location: Cytoplasm
  Evidence for the pathway: by sequence model
Step 3 of 9: Phosphoribosyl-AMP cyclohydrolase, gene hisI (Rmag_0289), UniProt A1AVW3, EC 3.5.4.19
  1-(5-phospho-beta-D-ribosyl)-5'-AMP + H2O = 1-(5-phospho-beta-D-ribosyl)-5-[(5-phospho-beta-D-ribosylamino)methylideneamino]imidazole-4-carboxamide [RHEA:20049]
  Cofactors: Mg(2+), Zn(2+)
  Location: Cytoplasm
  Evidence for the pathway: by sequence model
Step 4 of 9: 1-(5-phosphoribosyl)-5-[(5-phosphoribosylamino)methylideneamino] imidazole-4-carboxamide isomerase, gene hisA (Rmag_0977), UniProt A1AXM7, EC 5.3.1.16
  1-(5-phospho-beta-D-ribosyl)-5-[(5-phospho-beta-D-ribosylamino)methylideneamino]imidazole-4-carboxamide = 5-[(5-phospho-1-deoxy-D-ribulos-1-ylimino)methylamino]-1-(5-phospho-beta-D-ribosyl)imidazole-4-carboxamide [RHEA:15469]
  Location: Cytoplasm
  Evidence for the pathway: by sequence model
Step 5 of 9: Imidazole glycerol phosphate synthase subunit HisF, gene hisF (Rmag_0028), UniProt A1AV74, EC 4.3.2.10
  5-[(5-phospho-1-deoxy-D-ribulos-1-ylimino)methylamino]-1-(5-phospho-beta-D-ribosyl)imidazole-4-carboxamide + L-glutamine = D-erythro-1-(imidazol-4-yl)glycerol 3-phosphate + 5-amino-1-(5-phospho-beta-D-ribosyl)imidazole-4-carboxamide + L-glutamate + H(+) [RHEA:24793]
  Location: Cytoplasm
  Evidence for the pathway: by sequence model
